Pathway figure: AGEs pathway
Paper: Collateral Glucose-Utlizing Pathwaya in Diabetic Polyneuropathy. Hiroki Mizukami, et al. Int J Mol Sci. 2021 Jan;22(1):94. PMC7796340, F4

Caption: AGEs pathway. Fructose, which is an end-product of the polyol pathway, is converted to 3-deoxyglucosone and glyceraldehyde 3-phosphate is converted to methylglyoxal. 3-deoxyglucosone and methylglyoxal are intermediate products of AGEs. AGEs, advanced glycation end-products: Glut, glucose transporter; TCA cycle, tricarboxylic acid cycle.
